Reaction: H2O + L-Homocysteine <-> NH3 + 2-Oxobutyrate + Hydrogen sulfide (SABIO-RK)

Bacillus subtilis: homocysteine desulfhydrase (EC 4.4.1.2), mccB (O05394). Source: Conversion of methionine to cysteine in Bacillus subtilis and its regulation (PMID 17056751).
  - H2O + L-Homocysteine => Hydrogen sulfide + 2-Oxobutyrate + NH3; cofactor Pyridoxal phosphate
Homo sapiens: cystathionine gamma-lyase (EC 4.4.1.1), CTH (P32929). Source: Kinetic properties of polymorphic variants and pathogenic mutants in human cystathionine gamma-lyase (PMID 18476726).
  - L-Homocysteine + H2O => NH3 + 2-Oxobutyrate + Hydrogen sulfide; cofactor Pyridoxal phosphate; recombinant; pH 7, 37 °C; kcat/Km(L-Homocysteine) 650 M^-1 s^-1, Vmax 7.833e-05 ± 5e-06 mol s^-1 g^-1, concentration(unknown compound) 0.02 mg/ml, Km(L-Homocysteine) 0.0054 ± 0.001 M, kcat 3.5 ± 0.2 s^-1, concentration(Pyridoxal phosphate) 4.9e-05 M
  - L-Homocysteine + H2O => NH3 + 2-Oxobutyrate + Hydrogen sulfide; cofactor Pyridoxal phosphate; recombinant; pH 7, 37 °C; kcat 3.7 ± 0.2 s^-1, concentration(Pyridoxal phosphate) 4.9e-05 M, Vmax 8.333e-05 ± 3.333e-06 mol s^-1 g^-1, kcat/Km(L-Homocysteine) 530 M^-1 s^-1, Km(L-Homocysteine) 0.007 ± 0.0013 M, concentration(unknown compound) 0.02 mg/ml
  - L-Homocysteine + H2O => NH3 + 2-Oxobutyrate + Hydrogen sulfide; cofactor Pyridoxal phosphate
Homo sapiens: cystathionine gamma-lyase (EC 4.4.1.1), CTH (P32929). Source: H2S biogenesis by human cystathionine gamma-lyase leads to the novel sulfur metabolites lanthionine and homolanthionine and is responsive to the grade of hyperhomocysteinemia (PMID 19261609).
  - L-Homocysteine + H2O => Hydrogen sulfide + 2-Oxobutyrate + NH3; rate law Substrate inhibition; recombinant; pH 7.4, 37 °C; Km(L-Homocysteine) 0.0027 ± 0.001125 M, concentration(unknown compound) 0.02 mg/ml, kcat 0.92 s^-1, concentration(L-Homocysteine) 0.00054 to 0.081 M, Ki(L-Homocysteine) 0.0145 ± 0.0068 M, kcat/Km(L-Homocysteine) 350 M^-1 s^-1, Vmax 2e-05 ± 5e-06 mol s^-1 g^-1